MNXR101669: Manganese (Mn+2) transport out via proton antiport (periplasm)

Reaction: PMF [side 1] + Mn(2+) [side 2] = PMF [side 2] + Mn(2+) [side 1]
Mass and charge balanced. Transport between compartments.
Compounds:
- PMF (MNXM01; mnx:PMF), H, charge 1, SMILES [H+]
- Mn(2+) (MNXM2255; chebi:29035), Mn, charge 2, SMILES [Mn+2]

The same reaction in each source database:
- BiGG MN2t3pp (Manganese (Mn+2) transport out via proton antiport (periplasm)): H+ [cytosol] + Manganese [periplasm] = Manganese [cytosol] + H+ [periplasm]
- MetaCyc TRANS-RXN-478 (Mn2+:proton antiport): Mn2+ [inside] + H+ [outside] <=> Mn2+ [outside] + H+ [inside]
- Rhea 73063: Mn(2+)(in) + H(+)(out) = Mn(2+)(out) + H(+)(in)
- ModelSEED rxn08946 (manganese (Mn+2) transport out via proton antiport (periplasm); MN2t3pp; manganese (Mn+2) transport out via proton antiport): Mn2+ [inside] + H+ [outside] = Mn2+ [outside] + H+ [inside]
- ModelSEED rxn29262 (TRANS-RXNAVI-26352.ce.brachyexp.MN+2_MN+2; manganese (Mn+2) transport out via proton antiport): Mn2+ [outside] + H+ [inside] = Mn2+ [inside] + H+ [outside]
